Pathway: phenylacetate degradation
Organism: Aromatoleum evansii (Azoarcus evansii)

Class: Aromatic compound metabolism

Member: Phenylacetate-coenzyme A ligase, gene paaK, UniProt Q9L9C1, EC 6.2.1.30
  2-phenylacetate + ATP + CoA = phenylacetyl-CoA + AMP + diphosphate [RHEA:20956] PMID:10629172, PMID:12189419
  Regulation: Inhibition of activity is observed in the presence of a 1 mM of the divalent cations zinc, copper, and nickel.
